Pathway figure: Innate type 1 immune response, but not IL-17 cells control tuberculosis infection
Paper: Innate type 1 immune response, but not IL-17 cells control tuberculosis infection. Noria Segueni, et al. Biomed J. 2021 Apr;44(2):165-171. PMC8178558, F2

Caption: Activation of the cGAS-STING pathway by silica induced a type 1 interferon (IFNI) response which activates a type 2 response with M2 macrophages and Th2 lymphocyte. A subsequent M. tuberculosis infection results in a reduced protective response in the primed host [].
